Pathway figure: Protein Arginine Methylation: An Emerging Modification in Cancer Immunity and Immunotherapy
Paper: Protein Arginine Methylation: An Emerging Modification in Cancer Immunity and Immunotherapy. Weijing Dai, et al. Front Immunol. 2022;13:865964. PMC9046588, F6
Automatic matches of the figure's words to Homo sapiens gene names (unchecked): APC, GSK3B, CTNNB1, GRB2, PRMT5, PRMT6, SOS1, RAF1, PTEN, PDK1, MYC, HIF1A, ATF4

Caption: Arginine methylation and related oncogenic pathways. (A) PRMT5 increases H3R8 methylation in the promoter region of WNT/β-catenin antagonist genes Axin1 and Axin2, epigenetically suppresses Axin expression to promote WNT/β-catenin signaling, and targets gene expression. The PRMT1-mediated methylation of Axin decreases ubiquitination and enhances Axin stability, which degrades cytoplasmic β-catenin levels. Furthermore, CARM1 and p300 are recruited by β-catenin as coactivators, and H3R17 dimethylation is induced to modulate endogenous WNT target gene expression. (B) The mono-methylation of EGFR by the PRMT5-MEP50 complex positively modulates its trans-autophosphorylation at Tyr 1173, which enhances EGFR-SHP1 binding, suppresses SOS phosphorylation, and is followed by EGFR-mediated ERK activation. Additionally, PRMT5 and PRMT6 both methylate CRAF to reduce its stability and catalytic activity, thereby diminishing the amplitude of the ERK1/2 output in the RAS signaling pathway. (C) The PRMT5-MEP50 complex methylates PI3K to activate the PI3K/AKT pathway, with PTEN asymmetrically dimethylated by PRMT6 which decreases PTEN phosphatase activity and impedes its ability to inhibit the PI3K-AKT cascade. PRMT5-mediated AKT1 methylation enhances AKT mRNA translation, and PRMT5 is also required for AKT phosphorylation at Thr308 and Ser473, suggesting PRMT5 is an important upstream regulator of Akt, and induces the PI3K/AKT pathway. EGFR, epidermal growth factor receptor; SHP1, SH2-containing protein tyrosine phos-phatase-1; SOS, son of sevenless; ERK, extracellular regulated protein kinases; RAS, rat sarcoma; PI3K, phosphoinositide 3-kinase; AKT, protein kinase B; PTEN, phosphatase and tensin homolog.
